Kinase: MYLK (myosin light chain kinase)
Organism: Gallus gallus
Source: PhosphoSitePlus kinase-substrate dataset
Notation: residue and position, then seven residues on each side, with modifiable residues in lower case

Substrates (2):
- CALD1 (caldesmon 1): T693 TGtPNKEtAGLKVGV in Caldesmon (in vitro, human kinase); S73 SEVNAQNsVAEEETK in Caldesmon (in vitro, human kinase); S702 GLKVGVSsRINEWLT in Caldesmon (in vitro, human kinase); T626 SGMKPAHttAVVsKI in Caldesmon (in vitro, human kinase); S658 KPAKPAAsDLPVPAE in Caldesmon (in vitro, human kinase)
- MYLK (myosin light chain kinase): S1765 GRKAsGssPTsPINA (in vitro); T1797 PHVKPYFtKtILDME in I-set (in vitro); S1749 RAIGRLSsMAMISGM (in vitro); S1757 MAMISGMsGRKAsGs (in vitro); T1799 VKPYFtKtILDMEVV in I-set (in vitro); T1737 ARRKWQKtGHAVRAI (in vitro); S1764 sGRKAsGssPTsPIN (in vitro)
